MNXR110001: type 1 galactoside alpha-(1,2)-fucosyltransferase

Reaction: GDP (MNXM1103287) + G00074 (MNXM9284) = GDP-L-fucose (MNXM731357) + G00073 (MNXM9319)
Not balanced or not checked.
Compounds:
- GDP (MNXM1103287; keggG:G10620)
- G00074 (MNXM9284; keggG:G00074)
- GDP-L-fucose (MNXM731357; keggG:G10615)
- G00073 (MNXM9319; keggG:G00073)
EC numbers: 2.4.1.69 (type 1 galactoside alpha-(1,2)-fucosyltransferase)

The same reaction in each source database:
- KEGG R06041: GDP-L-fucose + G00073 <=> GDP + G00074
